SHISA6
Organism: Homo sapiens
Identifier: Q6ZSJ9
Protein name: Protein shisa-6

Regulation collected from pathway and interaction resources:
- E2F4 (Transcription factor E2F4) regulates transcription of SHISA6 [HTRIdb; PMID 17531812]

Intercellular roles and location: cell surface, intracellular, plasma membrane transmembrane, receptor, transmembrane